Pathway figure: Regulation of the CCL2 Gene in Pancreatic Beta-Cells by IL-1B and Glucocorticoids: Role of MKP-1
Paper: Regulation of the CCL2 Gene in Pancreatic β-Cells by IL-1β and Glucocorticoids: Role of MKP-1. Susan J. Burke, et al. PLoS One. 2012;7(10):e46986. PMC3467264, F10
Text mining of the figure suggests these Homo sapiens genes: MAPK12, CCL2, MAPK14, NFKB1, MAPK13, IL1B, MAPK11, RELB, REL, DUSP1, KIR3DL1, RELA, NFKB2

Caption: A. IL-1β induces release of NF-κB subunits from regulatory proteins by activating the IKKs. In addition, IL-1β promotes phosphorylation of p38 MAPK, increases CCL2 transcription using the NF-κB pathway, culminating with secretion of CCL2 protein. B. The activation of p38 by IL-1β is critical for induction of CCL2 gene expression and secretion of CCL2 protein. Inhibiting p38 MAPK activity, either through the use of pyridinyl-imidazole based inhibitors or via MKP-1 mediated dephosphorylation, impairs synthesis and secretion of CCL2.
